the visual cycle I (vertebrates)
Source: HumanCyc, through Pathway Commons. Organism: Homo sapiens.
The pairs below are inferred automatically from reactions and complexes. Any citations are for those, not for the pair itself.

Network:
- RDH10 changes the state of RLBP1 [PMID 12036956, 12407145, 19458327].
- RDH5 changes the state of RLBP1 [PMID 8884265, 10369264, 10617778, 11053295, 11078852, 11153648 and 1 more].
- DHRS3 catalyses a step that precedes the step catalysed by RBP1 [PMID 7199377, 9705317]; RBP2 [PMID 1542003, 9705317]; RBP5 [PMID 9705317].
- DHRS4 catalyses a step that precedes the step catalysed by RBP1 [PMID 7199377]; RBP2 [PMID 1542003]; RBP5.
- DHRS9 catalyses a step that precedes the step catalysed by RBP1 [PMID 7199377, 12618084]; RBP2 [PMID 1542003, 12618084]; RBP5 [PMID 12618084].
- LRAT catalyses a step that precedes the step catalysed by RPE65 [PMID 9920938, 15186777, 15314061, 16828753, 18316031, 19049981 and 3 more].
- RDH10 catalyses a step that precedes the step catalysed by RBP1 [PMID 7199377, 12407145]; RBP2 [PMID 1542003, 12407145]; RBP5 [PMID 12407145].
- RDH11 catalyses a step that precedes the step catalysed by RBP1 [PMID 7199377, 12036956]; RBP2 [PMID 1542003, 12036956]; RBP5 [PMID 12036956].
- RDH12 catalyses a step that precedes the step catalysed by RBP1 [PMID 7199377, 12226107]; RBP2 [PMID 1542003, 12226107]; RBP5 [PMID 12226107].
- RDH8 catalyses a step that precedes the step catalysed by RBP1 [PMID 7199377, 10753906]; RBP2 [PMID 1542003, 10753906]; RBP5 [PMID 10753906].
- RPE65 catalyses a step that precedes the step catalysed by RDH12 [PMID 12226107, 19490105]; RLBP1 [PMID 3584132, 19490105].
- 1,2-diacyl-sn-glycero-3-phosphocholine(1+) is consumed under control of LRAT [PMID 1503811, 9920938, 14596594, 15474300].
- all-trans-retinol is consumed under control of RBP1 [PMID 7199377]; RBP2 [PMID 1542003]; RBP5.
- all-trans-retinal is consumed under control of DHRS3, DHRS4 [PMID 9705317, 11245473, 12036956, 12226107, 12680773, 18039331 and 1 more]; DHRS9 [PMID 12618084]; RDH10 [PMID 12407145]; RDH11 [PMID 9705317, 11245473, 12036956, 12226107, 12680773, 18039331 and 4 more]; RDH12 [PMID 10753906, 12226107, 15258582, 15322982, 15865448, 16269441 and 1 more]; RDH8 [PMID 10753906, 15865448].
- all-trans-retinyl ester is consumed under control of RPE65 [PMID 19490105].
- 1,2-diacyl-sn-glycero-3-phosphocholine(1+) is used to produce 2-acyl-sn-glycero-3-phosphocholine(1+), all-trans-retinyl ester.
- all-trans-retinal is used to produce all-trans-retinol [PMID 9705317, 10753906, 11245473, 12036956, 12226107, 12680773 and 3 more].
- all-trans-retinyl ester is used to produce 11-cis-retinol, fatty acid.
- Each of DHRS3, DHRS4 controls production of all-trans-retinol [PMID 9705317, 11245473, 12036956, 12226107, 12680773, 18039331 and 1 more].
- DHRS9 controls production of all-trans-retinol [PMID 12618084].
- LRAT controls production of 2-acyl-sn-glycero-3-phosphocholine(1+), all-trans-retinyl ester [PMID 9920938].
- RDH10 controls production of all-trans-retinol [PMID 12407145].
- RDH11 controls production of all-trans-retinol [PMID 1503811, 9705317, 11245473, 12036956, 12226107, 12372410 and 9 more].
- RDH12 controls production of all-trans-retinol [PMID 1503811, 10753906, 12226107, 12372410, 12435598, 15258582 and 3 more].
- RDH8 controls production of all-trans-retinol [PMID 1503811, 10753906, 12226107, 12372410, 12435598, 15258582 and 2 more].
- RPE65 controls production of 11-cis-retinol [PMID 15186777, 19049981, 19490105, 21493626]; fatty acid [PMID 19490105].

Genes (14): DHRS3, DHRS4, DHRS9, LRAT, RBP1, RBP2, RBP5, RDH10, RDH11, RDH12, RDH5, RDH8, RLBP1, RPE65
Small molecules (7): 1,2-diacyl-sn-glycero-3-phosphocholine(1+); 11-cis-retinol; 2-acyl-sn-glycero-3-phosphocholine(1+); all-trans-retinal; all-trans-retinol; all-trans-retinyl ester; fatty acid